# AOS1

Organism: Saccharomyces cerevisiae S288C
Source: Gene Ontology annotations (SGD)

Targets (1):
- SMT3 (S000002918), SUMO family protein SMT3: target of SUMO activating enzyme activity, direct assay, PMID 9312010

Regulator gene: S000006384, E1 ubiquitin-activating protein AOS1
